C2 domain-containing protein 5
KEGG ortholog K29164
Symbol: C2CD5, CDP138

Pathways:
* Insulin signaling pathway (map04910)
